Kinetic measurements of one enzymatic reaction
Homo sapiens: unspecific monooxygenase (EC 1.14.14.1).
  forward direction; recombinant; pH 7.4, 37 °C; Vmax/Km(Debrisoquin) 3.833e+06 M^-1 s^-1, Vmax 0.05667 mol s^-1 mol^-1, concentration(Debrisoquin) 2.5e-06 to 0.00025 M, Km(Debrisoquin) 1.52e-05 M

Reaction: O2 + Reduced flavoprotein + Debrisoquin <-> H2O + Oxidized flavoprotein + 4-Hydroxydebrisoquin (SABIO-RK)